Candidate Homo sapiens genes, from OCR of the figure and alias matching: PC, ME1, FAS, IDH2, IDH1, GLS

Caption: Schematic summary of metabolic pathways disturbance caused by suppression of pyruvate carboxylase in MDA-MB-231-derived cell lines. The abbreviations used are: ACC, acetyl-CoA carboxylase; α-KG, α-ketoglutarate; AT, aminotransferase; ACL, ATP-citrate lyase; AST, aspartate aminotransferase; F-6-P, fructose-6-phosphate; FAS, fatty acid synthase; G-3-P, glyceraldehyde-3-phosphate; G-6-P, glucose-6-phosphate; GDH, glutamate dehydrogenase; GLS, glutaminase; Glu, glutamate; IDH1, isocitrate dehydrogenase 1; IDH2, isocitrate dehydrogenase 2; LDH, lactate dehydrogenase; MDH, malate dehydrogenase; ME, cytosolic malic enzyme; 3-PG, 3-bisphosphoglycerate; PC, pyruvate carboxylase; PDH, pyruvate dehydrogenase; PEP, phosphoenolpyruvate; PPP, pentose phosphate pathway; PRPP, phosphoribosylpyrophosphate. Metabolites that are altered in the knockdown cell lines are shown in red.
Paper: Mass spectrometry analysis shows the biosynthetic pathways supported by pyruvate carboxylase in highly invasive breast cancer cells. Phatchariya Phannasil, et al. Biochim Biophys Acta. ;1863(2):537-551. PMC5243144, F4
Pathway figure: Schematic summary of metabolic pathways disturbance caused by suppression of pyruvate carboxylase in MDA-MB-231-derived cell lines
